Ortholog: formimidoylglutamate deiminase
KEGG ortholog K05603
Symbol: hutF
EC: 3.5.3.13

[Reactions catalysed]
- N-Formimino-L-glutamate + H2O <=> N-Formyl-L-glutamate + Ammonia (R02286)

[Pathways]
- Histidine metabolism (map00340)
- Metabolic pathways (map01100)

[Modules]
- Histidine degradation, histidine => N-formiminoglutamate => glutamate (M00045)

[Functional classification]
- Enzymes > 3. Hydrolases > 3.5  Acting on carbon-nitrogen bonds, other than peptide bonds > 3.5.3  In linear amidines > 3.5.3.13  formimidoylglutamate deiminase

[Genes in model organisms]
- Pseudomonas aeruginosa PAO1: PA5106

[Cross-references]
- GO: 0050416

[References]
- Zhang XX and Rainey PB. Genetic analysis of the histidine utilization (hut) genes in Pseudomonas fluorescens SBW25. Genetics 176:2165-76 (2007) doi:10.1534/genetics.107.075713
